Caption: Pathways for assimilation of ammonia in B. subtilis (only pathway A) and enteric bacteria (pathways A and B). (A) GS/GOGAT cycle. One mole of ammonia is assimilated into glutamate for each turn of the cycle (heavy arrows). A portion of the glutamine is withdrawn for biosynthesis. Because GS has a high affinity for ammonia and ATP hydrolysis is coupled to glutamate synthesis, this pathway operates efficiently even at low ammonia concentrations. (B) Biosynthetic glutamate dehydrogenase (GDH) pathway. Because GDH has a relatively low affinity for ammonia and the reaction it catalyzes is reversible, this pathway operates efficiently only at high ammonia concentrations. GS catalyzes synthesis of glutamine from the glutamate generated by GDH (not shown).
Paper: Sensing of Nitrogen Limitation by Bacillus subtilis: Comparison to Enteric Bacteria. Ping Hu, et al. J Bacteriol. 1999 Aug;181(16):5042-5050. PMC93994, F1
Pathway figure: Pathways for assimilation of ammonia in B
